A compound

Properties
Formula: C6H8O6
Exact mass: 176.0321
Mol weight: 176.12

Reactions
4-(4-Deoxy-alpha-D-gluc-4-enuronosyl)-D-galacturonate <=> 2 this compound (R04382, EC 4.2.2.6)
this compound <=> (4S)-4,6-Dihydroxy-2,5-dioxohexanoate (R04383, EC 5.3.1.17)
G10113 <=> 2 this compound (R06249, EC 4.2.2.6)
beta-D-4-Deoxy-Delta4-GlcA-(1->4)-beta-D-Glc-(1->4)-alpha-L-Rha-(1->3)-D-Glc + H2O <=> this compound + beta-D-Glc-(1->4)-alpha-L-Rha-(1->3)-D-Glc (R09831, EC 3.2.1.179)
4-Deoxy-beta-D-gluc-4-enuronosyl-(1,3)-N-acetyl-D-galactosamine 6-sulfate + H2O <=> this compound + N-Acetyl-D-galactosamine 6-sulfate (R10867, EC 3.2.1.180)
4-Deoxy-L-threo-hex-4-enopyranuronate <=> this compound (R13196, EC 4.2.99.25)

Pathways
Pentose and glucuronate interconversions (map00040)
Metabolic pathways (map01100)
Microbial metabolism in diverse environments (map01120)

This compound is 5-Dehydro-4-deoxy-D-glucuronate.
KEGG compound C04053
Also called: 4-Deoxy-L-threo-5-hexosulose uronate; (4S,5R)-4,5-Dihydroxy-2,6-dioxohexanoate

Cross-references
PubChem: 6754
ChEBI: 17117 17782
PDB-CCD: D54[PDBj]
J-GLOBAL: J2.745.978A
